Organisms with evidence: Moorena producens
Source: MetaCyc

Steps:
1. hexanoate + a soluble [acyl-carrier protein] + ATP => a hexanoyl-[acp] + AMP + diphosphate (EC 6.2.1.47)
   enzyme: 5-hexenoate:acyl-carrier protein ligase [Moorena producens], encoded by jamA (BJP36_29300)
2. a hexanoyl-[acp] + 2 reduced ferredoxin [iron-sulfur] cluster + oxygen + 2 H+ => a 5-hexenoyl-[acp] + 2 oxidized ferredoxin [iron-sulfur] cluster + 2 H2O (EC 1.14.19.40)
   enzyme: hexanoyl-[acp] 5-desaturase [Moorena producens], encoded by jamB (BJP36_29295)
3. a 5-hexenoyl-[acp] + 2 reduced ferredoxin [iron-sulfur] cluster + oxygen + 2 H+ => a 5-hexynoyl-[acp] + 2 oxidized ferredoxin [iron-sulfur] cluster + 2 H2O (EC 1.14.19.40)
   enzyme: 5-hexenoyl-[acp] acetylenase [Moorena producens], encoded by jamB (BJP36_29295)

Genes (2): jamA, jamB

The pathway described above is: 5-hexynoate biosynthesis

Identifier: PWY-7641
Pathway class: Fatty Acid Containing acetylenic bond Biosynthesis
Expected taxonomic range: Bacteria
